Left side:
- (21S)-21-acetoxyl-apo-melianone [(21S)-21-acetyl-apo-melianone]: CHEBI:231456; formula C32H48O6, charge 0; SMILES CC(=O)O[C@@H]1O[C@@H]([C@@H]2OC2(C)C)C[C@H]1[C@@H]1CC=C2[C@]3(C)[C@H](O)C[C@H]4C(C)(C)C(=O)CC[C@]4(C)[C@H]3CC[C@]21C
- reduced [NADPH--hemoprotein reductase]: GENERIC:11964; reactive part FMNH2 (CHEBI:57618)
- O2 [dioxygen]: CHEBI:15379; formula O2, charge 0; SMILES O=O
Right side:
- luvungin A: CHEBI:231475; formula C32H48O7, charge 0; SMILES CC(=O)O[C@@H]1O[C@@H]([C@@H]2OC2(C)C)C[C@H]1[C@@H]1CC=C2[C@]3(C)[C@H](O)C[C@H]4C(C)(C)OC(=O)CC[C@]4(C)[C@H]3CC[C@]21C
- oxidized [NADPH--hemoprotein reductase]: GENERIC:11965; reactive part FMN (CHEBI:58210)
- H2O [water]: CHEBI:15377; formula H2O, charge 0; SMILES O
- H(+) [hydron]: CHEBI:15378; formula H, charge 1; SMILES [H+]
Reaction SMILES (left to right): [H][C@]12CC[C@]3(C)C(=CC[C@@]3([H])[C@@H]3C[C@H]([C@@H]4OC4(C)C)O[C@H]3OC(C)=O)[C@]1(C)[C@H](O)C[C@@]1([H])C(C)(C)C(=O)CC[C@]21C.CC1=C(C)C=C2C(=C1)NC1=C(NC(=O)NC1=O)N2C[C@H](O)[C@H](O)[C@H](O)COP(=O)([O-])[O-].O=O>>[H][C@]12CC[C@]3(C)C(=CC[C@@]3([H])[C@@H]3C[C@H]([C@@H]4OC4(C)C)O[C@H]3OC(C)=O)[C@]1(C)[C@H](O)C[C@@]1([H])C(C)(C)OC(=O)CC[C@]21C.CC1=C(C)C=C2C(=C1)/N=C1/C(=O)[N-]C(=O)N=C1N2C[C@H](O)[C@H](O)[C@H](O)COP(=O)([O-])[O-].[H]O[H].[H+]
Status: approved, chemically balanced.

Enzymes curated in Swiss-Prot (1 proteins, 1 organisms):
- Citrus sinensis (Sweet orange) (Citrus aurantium var. sinensis): CYP716AC1, Luvungin A synthase CYP716AC1 (A0A067ELB0; physiological direction left-to-right; experimental; PMID:36701471)

Literature: PMID:36701471

These participants make up RHEA:80311: (21S)-21-acetoxyl-apo-melianone + reduced [NADPH--hemoprotein reductase] + O2 = luvungin A + oxidized [NADPH--hemoprotein reductase] + H2O + H(+)
